Protein: Hdac1 (histone deacetylase 1)
Species: Mus musculus
Database: PhosphoSitePlus regulatory sites
Protein type: DEACETYLASE; Deacetylase; EC 3.5.1.98; Hydrolase; Nuclear receptor co-regulator
UniProt: O09106

Modified sites with a known effect (3):
- S421 phosphorylation: IACEEEFsDSDEEGE | function: activity, induced | PMID 36646675
- S423 phosphorylation: CEEEFSDsDEEGEGG | function: activity, induced | PMID 36646675
- K432 acetylation: EEGEGGRkNSSNFKK | function: acetylation; enzymatic activity, inhibited | note: inhibits activity of itself and of HDAC2 and hence results in increased histone acetylation | PMID 19822520
